Barium Sulfate
Rattus norvegicus, Comparative Toxicogenomics Database, MeSH D001466

Barium Sulfate results in increased expression of mRNA:
- Alb, Birc5, Ccl11, Ccl2, Ccl22, Ccl24, Ccl7, Ccl9, Ccr2, Cxcl9, Cxcr3, Krt1, Lig4, Lpo, Mmp12, Mutyh, Noxo1, Opcml, Pf4, Thbs2, Top2a, Xrcc2 (PMID 29463257)
- Cyp4a1, Cyp4a2, Cyp4a3 (PMID 11124224)
- Cyp4f1, Cyp4f4, Cyp4f6 (PMID 14644421)

Barium Sulfate results in decreased expression of mRNA:
- Ccl4, Cd40lg, Fabp4, HBA1, Il2rb, Ngb, Tcf21, Txnip (PMID 29463257)

Barium Sulfate affects the expression of mRNA:
- Ccl20, Exo1, Scd (PMID 29463257)

Barium Sulfate results in increased expression of protein:
- Lpo, Mmp12 (PMID 29463257)

Barium Sulfate results in increased secretion of protein:
- Ccl2 (PMID 29463257)

Effects on cell and tissue processes:
- Barium Sulfate results in increased positive regulation of cell population proliferation, in Lung, Macrophages (PMID 29463257)
- Barium Sulfate results in increased positive regulation of neutrophil extravasation, in Lung (PMID 29463257)
- Barium Sulfate results in increased positive regulation of phagocytosis, in Lung, Macrophages (PMID 29463257)
